Schematic model for regulation of the nuclear receptor activity by the CLDN6-adhesion signaling
Cell adhesion signals regulate the nuclear receptor activity. Kotaro Sugimoto, et al. Proc Natl Acad Sci U S A. 2019 Dec 3;116(49):24600-24609. PMC6900646, Fig. 6

Schematic model for regulation of the nuclear receptor activity by the CLDN6-adhesion signaling. The EC2-dependent trans-interaction of CLDN6 recruits and activates SFKs at tyrosine residues 196 and 200. SFKs in turn phosphorylate CLDN6 at Y196/200, and strong binding of SFKs to CLDN6-pY196/200 fully activates SFKs, resulting in stimulating the downstream PI3K/AKT pathway. This CLDN6 adhesion signal phosphorylates mouse RARγ and human ERα at S379 and S518, respectively, leading to stimulation of the RARγ and ERα activities (RA; yellow circle, estrogen; pink circle).

Automatic matches of the figure's words to Homo sapiens gene names (unchecked): TCF15, CLDN6, PIK3CA, PIK3CG, PIK3R3, PIK3R4, PIK3CB, PIK3CD, PIK3R5, PIK3R6, AKT2, AKT3, AKT1, RXRB, RXRG, RXRA, RARA, RARB, RARG, EFNA5
